Metabolic Determinants in Cardiomyocyte Function and Heart Regenerative Strategies
Metabolic Determinants in Cardiomyocyte Function and Heart Regenerative Strategies. Magda Correia, et al. Metabolites. 2022 Jun;12(6):500. PMC9227827, F2

Energetic metabolism of cardiomyocytes. FFAs (free fatty acids), the main energetic fuel, are converted into long-chain acyl-CoA esters by fatty acyl CoA synthetase, and then, into long-chain acylcarnitine by CPT1, the rate limiting enzyme of long-chain FAO. Inside the mitochondria, long-chain acylcarnitine is converted back to long-chain acyl-CoA by CPT2, and then, several isoforms of acyl-CoA dehydrogenase, enoyl-CoA hydratase, 3-hydroxyacyl CoA dehydrogenase, and 3-ketoacyl CoA thiolase (specific for different chain lengths) mediate the shortening of the fatty acyl moiety, generating acetyl-CoA, FADH2, and NADH. Glc is transported by GLUTs (GLUT4 in adult heart) into cardiomyocytes, and, in the cytosol, Glc is converted into pyruvate through glycolysis. Pyruvate may be oxidized in mitochondria or converted into lactate by LDH in the cytosol. Lactate uptake and secretion is mediated by MCTs (MCT4 in the adult heart). MCT1 makes part of the mtLOC, which is also composed of CD147, LDH, and COX. Lactate may be oxidized in the mitochondria by this complex. Ketones, mostly βOHB, may feed TCA after being metabolized by the enzymes β-hydroxybutyrate dehydrogenase 1 (BDH1, the enzyme that interconverts β-hydroxybutyrate into acetoacetate) and succinyl-CoA:3-ketoacid CoA transferase (SCOT, the rate-limiting enzyme of ketone oxidation). SCFAs (including acetate, propanoate, and butyrate) can cross the mitochondrial membrane by diffusion, and enter FAO through SCAD, after being activated via ACSMs. BCAA and other amino acids, such as Glu, may be used for energetic purposes by feeding the TCA cycle. BCATm and BCKDH catalyze the first two enzymatic steps in BCAA metabolism. The contribution of these metabolic pathways changes in the injured heart. In ischemia (Isc), the reliance on glucose and lactate increases, but when insulin signaling is repressed, FAO is upregulated. During heart failure (HF) glucose oxidation prevails until mitochondria functionality is impaired, which happens at advanced stages of disease. In diabetes mellitus (DM), glucose uptake and oxidation decrease, inducing a higher reliance of cardiac metabolism on lipids for energetic purposes. Abbreviations: α-KG, α-ketoglutarate; βOHB, β-hydroxybutyrate; AA, amino acid; AcAc, acetoacetate; ACSMs, acyl-coenzyme A synthetase medium chain family members; AGE, advanced glycation end products; Alb, albumin; ATP, adenosine-5’-triphosphate; BCAA, branched chain amino acids; BCATm, mitochondrial branched-chain aminotransferase; BCKDH, branched-chain α-ketoacid dehydrogenase complex; BDH1, 3-hydroxybutyrate dehydrogenase 1; CD147, cluster of differentiation 147; COX, cytochrome c oxidase; CPT, carnitine palmitoyl transferase; DM, diabetes mellitus; FA-carnitine, acyl-carnitine; FA-CoA, long-chain acyl-CoA; FABP, fatty acid binding protein; FAO, fatty acid oxidation; FAT/CD36, fatty acid translocase; FATP, fatty acid transport protein; FADH2, reduced flavin adenine dinucleotide; GDH, glutamate dehydrogenase; Glc, glucose; Gln, glutamine; Glu, glutamate; GLUT, glucose transporter; GluT, glutamate transporter; GlyS, glycogen synthesis; GS, glutamine synthase; HBP, hexosamine biosynthetic pathway; HF, heart failure; Isc, ischemia; LD, lipid droplet; LDH, lactate dehydrogenase; MCT, monocarboxylate transporter; MPC, mitochondrial pyruvate carrier; NAD+, oxidized nicotinamide adenine dinucleotide; NADH, reduced nicotinamide adenine dinucleotide; O-GlcNAc, O-linked β-N-acetylglucosamine; OXPHOS, oxidative phosphorylation; PDH, pyruvate dehydrogenase; PDK, pyruvate dehydrogenase kinase; PPP, pentose phosphate pathway; Pyr, pyruvate; R-CoA, branched-chain acyl CoAs; SCOT, succinyl-CoA: 3-oxoacid-CoA transferase; SCAD, short chain acyl-CoA dehydrogenase; SCFA, short chain fatty acids; SLC16A, solute carrier family 16 member 1; Suc-CoA, succinyl-CoA; TCA, tricarboxylic acid cycle.
